UDP-N-acetyl-alpha-D-glucosamine biosynthesis in Ruthia magnifica subsp. Calyptogena magnifica

Class: Nucleotide-sugar biosynthesis

Sub-pathway: N-acetyl-alpha-D-glucosamine 1-phosphate from alpha-D-glucosamine 6-phosphate (route II)
Step 2 of 2: Bifunctional protein GlmU, gene glmU (Rmag_1030), UniProt A1AXS8, EC 2.7.7.23, 2.3.1.157
  alpha-D-glucosamine 1-phosphate + acetyl-CoA = N-acetyl-alpha-D-glucosamine 1-phosphate + CoA + H(+) [RHEA:13725]
  N-acetyl-alpha-D-glucosamine 1-phosphate + UTP + H(+) = UDP-N-acetyl-alpha-D-glucosamine + diphosphate [RHEA:13509]
  Cofactors: Mg(2+)
  Location: Cytoplasm
  Evidence for the pathway: by sequence model

Sub-pathway: UDP-N-acetyl-alpha-D-glucosamine from N-acetyl-alpha-D-glucosamine 1-phosphate
Step 1 of 1: Bifunctional protein GlmU, gene glmU (Rmag_1030), UniProt A1AXS8, EC 2.7.7.23, 2.3.1.157
  alpha-D-glucosamine 1-phosphate + acetyl-CoA = N-acetyl-alpha-D-glucosamine 1-phosphate + CoA + H(+) [RHEA:13725]
  N-acetyl-alpha-D-glucosamine 1-phosphate + UTP + H(+) = UDP-N-acetyl-alpha-D-glucosamine + diphosphate [RHEA:13509]
  Cofactors: Mg(2+)
  Location: Cytoplasm
  Function: Catalyzes the last two sequential reactions in the de novo biosynthetic pathway for UDP-N-acetylglucosamine (UDP-GlcNAc). The C-terminal domain catalyzes the transfer of acetyl group from acetyl coenzyme A to glucosamine-1-phosphate (GlcN-1-P) to produce N-acetylglucosamine-1-phosphate (GlcNAc-1-P), which is converted into UDP-GlcNAc by the transfer of uridine 5-monophosphate (from uridine 5-triphosphate), a reaction catalyzed by the N-terminal domain.
  Evidence for the pathway: by sequence model
